Menaquinone biosynthesis in Staphylococcus epidermidis (strain ATCC 35984 / DSM 28319 / BCRC 17069 / CCUG 31568 / BM 3577 / RP62A)

Class: Quinol/quinone metabolism

Member: 1,4-dihydroxy-2-naphthoyl-CoA synthase, gene menB (SERP0632), UniProt Q5HQC3, EC 4.1.3.36
  2-succinylbenzoyl-CoA + H(+) = 1,4-dihydroxy-2-naphthoyl-CoA + H2O [RHEA:26562]
  Cofactors: hydrogencarbonate
  Function: Converts o-succinylbenzoyl-CoA (OSB-CoA) to 1,4-dihydroxy-2-naphthoyl-CoA (DHNA-CoA).
  Evidence for the pathway: by sequence model
Member: 2-succinyl-5-enolpyruvyl-6-hydroxy-3-cyclohexene-1-carboxylate synthase, gene menD (SERP0630), UniProt Q5HQC5, EC 2.2.1.9
  isochorismate + 2-oxoglutarate + H(+) = 5-enolpyruvoyl-6-hydroxy-2-succinyl-cyclohex-3-ene-1-carboxylate + CO2 [RHEA:25593]
  Cofactors: Mg(2+), Mn(2+), thiamine diphosphate
  Function: Catalyzes the thiamine diphosphate-dependent decarboxylation of 2-oxoglutarate and the subsequent addition of the resulting succinic semialdehyde-thiamine pyrophosphate anion to isochorismate to yield 2-succinyl-5-enolpyruvyl-6-hydroxy-3-cyclohexene-1-carboxylate (SEPHCHC).
  Evidence for the pathway: by sequence model
Member: 2-succinylbenzoate--CoA ligase, gene menE (SERP1358), UniProt Q5HNB2, EC 6.2.1.26
  2-succinylbenzoate + ATP + CoA = 2-succinylbenzoyl-CoA + AMP + diphosphate [RHEA:17009]
  Function: Converts 2-succinylbenzoate (OSB) to 2-succinylbenzoyl-CoA (OSB-CoA).
  Evidence for the pathway: by sequence model

Sub-pathway: menaquinol from 1,4-dihydroxy-2-naphthoate
Step 2 of 2: Demethylmenaquinone methyltransferase, gene menG (SERP1039), UniProt Q5HP74, EC 2.1.1.163
  a 2-demethylmenaquinol + S-adenosyl-L-methionine = a menaquinol + S-adenosyl-L-homocysteine + H(+) [RHEA:42640]
  Function: Methyltransferase required for the conversion of demethylmenaquinol (DMKH2) to menaquinol (MKH2).
  Evidence for the pathway: by sequence model
